N-terminal N-methyl-L-seryl-L-prolyl-L-lysyl-[protein] (cpd42540) in ModelSEED biochemistry

Formed in:
- S-Adenosyl-L-methionine + N-terminal L-seryl-L-prolyl-L-lysyl-[protein] <=> S-Adenosyl-homocysteine + H+ + N-terminal N-methyl-L-seryl-L-prolyl-L-lysyl-[protein] (rxn53634)
Consumed in:
- S-Adenosyl-L-methionine + N-terminal N-methyl-L-seryl-L-prolyl-L-lysyl-[protein] <=> S-Adenosyl-homocysteine + H+ + N-terminal N,N-dimethyl-L-seryl-L-prolyl-L-lysyl-[protein] (rxn53751)